Regulon: mini-ykkC regulon
Species: Vibrio harveyi ATCC BAA-1116
Database: RegPrecise 3
Biological process: Multidrug resistance
Regulator family: RF01068
Regulog: mini-ykkC - Vibrionales
Regulator type: RNA regulatory element
Size: 2 genes in 1 operons
Method: comparative genomics reconstruction; positions are relative to the first gene's start codon

Regulated operons:
Operon ykkC-ykkC
  Element: GAAGTGAGGACGACC... at -66 (score 48.5)
  ykkC (VIBHAR_05880): Quaternary ammonium compound-resistance protein sugE
  ykkC (VIBHAR_05879): Quaternary ammonium compound-resistance protein sugE
